Pathway figure: Metabolic reprogramming in tumor cells
Paper: How close is the bench to the bedside? Metabolic profiling in cancer research. Que N Van, et al. Genome Med. 2009;1(1):5-5. PMC2651582, F1
Candidate Homo sapiens genes, from OCR of the figure and alias matching: HK2, HK1, FASN, PDK1, CPT1A

Caption: Metabolic reprogramming in tumor cells. The alteration of bioenergetic pathways in tumor cells is evident from their increased glucose uptake (a) through glycolysis (b), the intermediate metabolites of which are also shuttled into biosynthetic pathways (synthesis of nucleic acids from glucose 6-phosphate through the pentose phosphate pathway (c), amino acids from glycerate 3-phosphate (not shown) and lipogenesis from pyruvate (d)) that are necessary for cell growth and proliferation. In tumor cells, pyruvate in the mitochondria is shuttled into a truncated tricarboxylic acid cycle where it is converted to acetyl-CoA by pyruvate dehydrogenase and combined with oxaloacetate for export into the cytosol as citrate for the synthesis of isoprenoids, cholesterol and fatty acids. Open up and down arrows indicate upregulation and downregulation of enzymes, respectively. Enzymes upregulated by activation of HIF-1 are in red. Abbreviations: ACL, adenosine triphosphate citrate lyase; ADP, adenosine diphosphate; ATP, adenosine triphosphate; CA9 and CA12, carbonic anhydrases 9 and 12; CPT1A, carnitine palmitoyltransferase 1A; FASN, fatty acid synthase; G6P, glucose 6-phosphate; GLUT1,3,4, glucose transporter 1, 3 and 4; GSH, glutathione; HIF-1, hypoxia-inducible factor 1; HK1,2, hexokinase1 and 2; LAT1, L-type amino acid transporter 1; LDH-A, lactate dehydrogenase A; MCT4, monocarboxylate transporter 4; M2-PK, pyruvate kinase isoform M2; NAD+, nicotinamide adenine dinucleotide oxidized; NADH, nicotinamide adenine dinucleotide reduced; NADPH, nicotinamide adenine dinucleotide phosphate; NHE1, Na+/H+ exchanger 1; OAA, oxaloacetate; OXPHOS, oxidative phosphorylation; PDH, pyruvate dehydrogenase; PDK1, pyruvate dehydrogenase kinase 1; PFK2, phosphofructokinase 2; PGM, phosphoglycerate mutase; PI3K, phosphatidylinositol 3-kinase; PPP, pentose phosphate pathway; TLK1, transketolase 1; VDAC, voltage-dependent anion channel. Reproduced with permission from [].
